Pathway figure: Pathway for the synthesis of the new dibenz[b,e]oxepins
Paper: In Silico and In Vitro Experimental Studies of New Dibenz[b,e]oxepin-11(6H)one O-(arylcarbamoyl)-oximes Designed as Potential Antimicrobial Agents. Ilinca Margareta Vlad, et al. Molecules. 2020 Jan;25(2):321. PMC7024208, Scheme 1

Caption: The pathway for the synthesis of the new dibenz[b,e]oxepins.
